Anteisopentadecanoylcardiolipin (B. subtilis) (cpd15798) in ModelSEED biochemistry

formula C69H132O17P2, charge -2, mass 1294.0

Formed in:
- 2 Dianteisopentadecanoylphosphatidylglycerol <=> Glycerol + Anteisopentadecanoylcardiolipin (B. subtilis) (rxn10341)
Consumed in:
- 0.01816 phosphatidylethanolamine ditetradecanoyl + 0.07327 phosphatidylethanolamine dihexadecanoyl + 0.02483 phosphatidylethanolamine dioctadecanoyl + 0.005699 Phosphatidylglycerol ditetradecanoyl + 0.02308 Phosphatidylglycerol dihexadecanoyl + 0.007846 Phosphatidylglycerol dioctadecanoyl + 0.05369 Diisoheptadecanoylphosphatidylethanolamine + 0.1262 Dianteisoheptadecanoylphosphatidylethanolamine + 0.008684 Diisotetradecanoylphosphatidylethanolamine + 0.1459 Diisopentadecanoylphosphatidylethanolamine + 0.2473 Dianteisopentadecanoylphosphatidylethanolamine + 0.0341 Diisohexadecanoylphosphatidylethanolamine + 0.008709 Triglucosyl-1,2 dipalmitoylglycerol + 0.002095 Triglucosyl-1,2 dimyristoylglycerol + 0.003029 Triglucosyl-1,2 distearoylglycerol + 0.006468 Triglucosyl-1,2 diisoheptadecanoylglycerol + 0.0152 Triglucosyl-1,2 dianteisoheptadecanoylglycerol + 0.001002 Triglucosyl-1,2 diisotetradecanoylglycerol + 0.0171 Triglucosyl-1,2 diisopentadecanoylglycerol + 0.02897 Triglucosyl-1,2 dianteisopentadecanoylglycerol + 0.004053 Triglucosyl-1,2 diisohexadecanoylglycerol + 0.01694 Diisoheptadecanoylphosphatidylglycerol + 0.03982 Dianteisoheptadecanoylphosphatidylglycerol + 0.002726 Diisotetradecanoylphosphatidylglycerol + 0.04589 Diisopentadecanoylphosphatidylglycerol + 0.07776 Dianteisopentadecanoylphosphatidylglycerol + 0.01074 Diisohexadecanoylphosphatidylglycerol + 0.01447 Diglucosyl-1,2 dipalmitoylglycerol + 0.003517 Diglucosyl-1,2 dimyristoylglycerol + 0.004989 Diglucosyl-1,2 distearoylglycerol + 0.0107 Diglucosyl-1,2 diisoheptadecanoylglycerol + 0.02515 Diglucosyl-1,2 dianteisoheptadecanoylglycerol + 0.001682 Diglucosyl-1,2 diisotetradecanoylglycerol + 0.02855 Diglucosyl-1,2 diisopentadecanoylglycerol + 0.04838 Diglucosyl-1,2 dianteisopentadecanoylglycerol + 0.006735 Diglucosyl-1,2 diisohexadecanoylglycerol + 0.01119 Monoglucosyl-1,2 dipalmitoylglycerol + 0.00276 Monoglucosyl-1,2 dimyristoylglycerol + 0.003807 Monoglucosyl-1,2 distearoylglycerol + 0.008216 Monoglucosyl-1,2 diisoheptadecanoylglycerol + 0.01931 Monoglucosyl-1,2 dianteisoheptadecanoylglycerol + 0.00132 Monoglucosyl-1,2 diisotetradecanoylglycerol + 0.02224 Monoglucosyl-1,2 diisopentadecanoylglycerol + 0.03768 Monoglucosyl-1,2 dianteisopentadecanoylglycerol + 0.005208 Monoglucosyl-1,2 diisohexadecanoylglycerol + 0.002845 Palmitoyllysylphophatidylglycerol + 0.0006934 Myristoyllysylphophatidylglycerol + 0.0009777 Stearoyllysylphophatidylglycerol + 0.0021 Isoheptadecanoyllysylphophatidylglycerol + 0.004935 Anteisoheptadecanoyllysylphophatidylglycerol + 0.0003316 Isotetradecanoyllysylphophatidylglycerol + 0.005621 Isopentadecanoyllysylphophatidylglycerol + 0.009523 Anteisopentadecanoyllysylphophatidylglycerol + 0.001324 Isohexadecanoyllysylphophatidylglycerol + 0.0005977 Palmitoylcardiolipin (B. subtilis) + 0.0001484 Myristoylcardiolipin (B. subtilis) + 0.0002022 Stearoylcardiolipin (B. subtilis) + 0.0004375 Isoheptadecanoylcardiolipin (B. subtilis) + 0.001028 Anteisoheptadecanoylcardiolipin (B. subtilis) + 0.001192 Isopentadecanoylcardiolipin (B. subtilis) + 0.002019 Anteisopentadecanoylcardiolipin (B. subtilis) + 0.0002781 Isohexadecanoylcardiolipin (B. subtilis) <=> Lipid composition of B. subtilis (rxn10201)
- 6.06e-05 phosphatidylethanolamine ditetradecanoyl + 5.57e-05 phosphatidylethanolamine dihexadecanoyl + 5.15e-05 phosphatidylethanolamine dioctadecanoyl + 5.78e-05 Phosphatidylglycerol ditetradecanoyl + 5.33e-05 Phosphatidylglycerol dihexadecanoyl + 4.95e-05 Phosphatidylglycerol dioctadecanoyl + 5.35e-05 Diisoheptadecanoylphosphatidylethanolamine + 5.35e-05 Dianteisoheptadecanoylphosphatidylethanolamine + 6.06e-05 Diisotetradecanoylphosphatidylethanolamine + 5.8e-05 Diisopentadecanoylphosphatidylethanolamine + 5.8e-05 Dianteisopentadecanoylphosphatidylethanolamine + 5.57e-05 Diisohexadecanoylphosphatidylethanolamine + 5.14e-05 Diisoheptadecanoylphosphatidylglycerol + 5.14e-05 Dianteisoheptadecanoylphosphatidylglycerol + 5.78e-05 Diisotetradecanoylphosphatidylglycerol + 5.55e-05 Diisopentadecanoylphosphatidylglycerol + 5.55e-05 Dianteisopentadecanoylphosphatidylglycerol + 5.33e-05 Diisohexadecanoylphosphatidylglycerol + 2.85e-05 Palmitoylcardiolipin (B. subtilis) + 3.11e-05 Myristoylcardiolipin (B. subtilis) + 2.63e-05 Stearoylcardiolipin (B. subtilis) + 2.74e-05 Isoheptadecanoylcardiolipin (B. subtilis) + 2.74e-05 Anteisoheptadecanoylcardiolipin (B. subtilis) + 2.97e-05 Isopentadecanoylcardiolipin (B. subtilis) + 2.97e-05 Anteisopentadecanoylcardiolipin (B. subtilis) + 2.85e-05 Isohexadecanoylcardiolipin (B. subtilis) <=> Generic lipid content (rxn11921)
- 0.0003556 Anteisoheptadecanoylcardiolipin (B. subtilis) + 0.0003864 Anteisopentadecanoylcardiolipin (B. subtilis) <=> Anteisobranched cardiolipin (rxn12464)
- 0.0115188 Phosphatidylglycerol ditetradecanoyl + 0.0466491 Phosphatidylglycerol dihexadecanoyl + 0.0158583 Phosphatidylglycerol dioctadecanoyl + 0.0176025 Triglucosyl-1,2 dipalmitoylglycerol + 0.00423439 Triglucosyl-1,2 dimyristoylglycerol + 0.00612218 Triglucosyl-1,2 distearoylglycerol + 0.0130731 Triglucosyl-1,2 diisoheptadecanoylglycerol + 0.0307221 Triglucosyl-1,2 dianteisoheptadecanoylglycerol + 0.00202523 Triglucosyl-1,2 diisotetradecanoylglycerol + 0.0345623 Triglucosyl-1,2 diisopentadecanoylglycerol + 0.0585539 Triglucosyl-1,2 dianteisopentadecanoylglycerol + 0.00819188 Triglucosyl-1,2 diisohexadecanoylglycerol + 0.0342389 Diisoheptadecanoylphosphatidylglycerol + 0.0804838 Dianteisoheptadecanoylphosphatidylglycerol + 0.00550976 Diisotetradecanoylphosphatidylglycerol + 0.0927524 Diisopentadecanoylphosphatidylglycerol + 0.157168 Dianteisopentadecanoylphosphatidylglycerol + 0.0217076 Diisohexadecanoylphosphatidylglycerol + 0.0292466 Diglucosyl-1,2 dipalmitoylglycerol + 0.00710852 Diglucosyl-1,2 dimyristoylglycerol + 0.0100837 Diglucosyl-1,2 distearoylglycerol + 0.0216267 Diglucosyl-1,2 diisoheptadecanoylglycerol + 0.0508329 Diglucosyl-1,2 dianteisoheptadecanoylglycerol + 0.00339964 Diglucosyl-1,2 diisotetradecanoylglycerol + 0.057705 Diglucosyl-1,2 diisopentadecanoylglycerol + 0.0977851 Diglucosyl-1,2 dianteisopentadecanoylglycerol + 0.0136127 Diglucosyl-1,2 diisohexadecanoylglycerol + 0.0226171 Monoglucosyl-1,2 dipalmitoylglycerol + 0.00557848 Monoglucosyl-1,2 dimyristoylglycerol + 0.00769467 Monoglucosyl-1,2 distearoylglycerol + 0.0166061 Monoglucosyl-1,2 diisoheptadecanoylglycerol + 0.0390292 Monoglucosyl-1,2 dianteisoheptadecanoylglycerol + 0.00266797 Monoglucosyl-1,2 diisotetradecanoylglycerol + 0.0449513 Monoglucosyl-1,2 diisopentadecanoylglycerol + 0.0761584 Monoglucosyl-1,2 dianteisopentadecanoylglycerol + 0.0105264 Monoglucosyl-1,2 diisohexadecanoylglycerol + 0.00575028 Palmitoyllysylphophatidylglycerol + 0.00140149 Myristoyllysylphophatidylglycerol + 0.00197612 Stearoyllysylphophatidylglycerol + 0.0042445 Isoheptadecanoyllysylphophatidylglycerol + 0.00997457 Anteisoheptadecanoyllysylphophatidylglycerol + 0.000670226 Isotetradecanoyllysylphophatidylglycerol + 0.0113611 Isopentadecanoyllysylphophatidylglycerol + 0.0192478 Anteisopentadecanoyllysylphophatidylglycerol + 0.00267606 Isohexadecanoyllysylphophatidylglycerol + 0.00120806 Palmitoylcardiolipin (B. subtilis) + 0.000299945 Myristoylcardiolipin (B. subtilis) + 0.000408685 Stearoylcardiolipin (B. subtilis) + 0.00088427 Isoheptadecanoylcardiolipin (B. subtilis) + 0.00207778 Anteisoheptadecanoylcardiolipin (B. subtilis) + 0.00240926 Isopentadecanoylcardiolipin (B. subtilis) + 0.00408078 Anteisopentadecanoylcardiolipin (B. subtilis) + 0.000562093 Isohexadecanoylcardiolipin (B. subtilis) <=> Lipid composition of B. subtilis (rxn13568)